A KEGG ortholog group

## Functional classification
  KEGG Orthology (KO) > Brite Hierarchies > Protein families: genetic information processing > Transcription factors
  Transcription factors > Prokaryotic type > Helix-turn-helix > GntR family

The ortholog described above: GntR family transcriptional regulator, trehalose operon transcriptional repressor
KEGG ortholog K03486
Symbol: treR2, treR

## Genes in model organisms
  Bacillus subtilis subsp. subtilis 168: treR

## Cross-references
  COG: COG2188

## References
  Schock F and Dahl MK. Expression of the tre operon of Bacillus subtilis 168 is regulated by the repressor TreR. J Bacteriol 178:4576-81 (1996) PMID:8755887
